N-acetylmuramoyl-L-alanyl-gamma-D-glutamyl-L-lysyl- D-alanyl-D-alanine-diphosphoundecaprenol (cpd22489) in ModelSEED biochemistry

formula C86H140N7O21P2, charge -3, mass 1671.0; SMILES CC(=O)N[C@H]1[C@@H](OP(=O)([O-])OP(=O)([O-])OC/C=C(/C)CC/C=C(/C)CC/C=C(/C)CC/C=C(/C)CC/C=C(/C)CC/C=C(/C)CC/C=C(/C)CC/C=C(/C)CC/C=C(\C)CC/C=C(\C)CCC=C(C)C)O[C@H](CO)[C@@H](O)[C@@H]1O[C@H](C)C(=O)N[C@@H](C)C(=O)N[C@H](CCC(=O)N[C@@H](CCCC[NH3+])C(=O)N[C@H](C)C(=O)N[C@H](C)C(=O)[O-])C(=O)[O-]; InChIKey SULOOAFLXMQJSF-OGDYFQGPSA-K

Synonyms: MurNAc(oyl-L-Ala-gamma-D-Glu-L-Lys-D-Ala-D-Ala)-PP-Und; Und-PP-MurNAc-L-Ala-gamma-D-Glu-L-Lys-D-Ala-D-Ala; mur2Ac(oyl-L-Ala-gamma-D-Glu-L-Lys-D-Ala-D-Ala)-diphosphoundecaprenol; undecaprenyl-diphospho-N-acetylmuramoyl-L-alanyl-gamma-D-glutamyl-L-lysyl- D-alanyl-D-alanine

MetaCyc C4

Formed in:
- UDPMurAc(oyl-L-Ala-D-gamma-Glu-L-Lys-D-Ala-D-Ala) + di-trans,poly-cis-Undecaprenyl phosphate <=> UMP + N-acetylmuramoyl-L-alanyl-gamma-D-glutamyl-L-lysyl- D-alanyl-D-alanine-diphosphoundecaprenol (rxn25274, EC 2.7.8.13)
Consumed in:
- UDP-N-acetylglucosamine + N-acetylmuramoyl-L-alanyl-gamma-D-glutamyl-L-lysyl- D-alanyl-D-alanine-diphosphoundecaprenol <=> UDP + H+ + GlcNAc-(1->4)-MurNAc(oyl-L-Ala-gamma-D-Glu-L-Lys-D-Ala-D-Ala)-diphosphoundecaprenol (rxn25276, EC 2.4.1.227)